Virtual Cell model, repository virtualcell/vcdb: gemetry

cloned from 'ellipse_Diffexternal_memADH_contsource' owned by user embailey
cloned from 'ellipse_Diffexternal_memADH_contsource' owned by user adamhoppe
cloned from 'ellipse_2source_Diff_reac' owned by user Education
cloned from 'ellipse_2source_Diff_reac' owned by user satarupa

Compartments: Cell; ecm; m

Species
- A [Cell]: initial 1000
- R [m]: initial 10000
- RL [m]: initial 0
- L [ecm]: initial 0
- RLA [m]: initial 0
- Lsource [ecm]: initial (((( - 7.5 + x) ^ 2.0) + ((1.0 + y) ^ 2.0)) < 0.5)

Reactions
1. r1: R [m] + L [ecm] <=> RL [m]
   rate = (((Kf * R) * L) - (Kr * RL))
   with Kf = 1 s-1.uM-1, Kr = 0 s-1
   in m
2. r0: A [Cell] + RL [m] <=> RLA [m]
   rate = (((Kf * A) * RL) - (Kr * RLA))
   with Kf = 0.5 s-1.uM-1, Kr = 0 s-1
   in m
3. r2: Lsource [ecm] <=> L [ecm]
   rate = ((Kf * Lsource) - (Kr * L))
   with Kf = 0.1 s-1, Kr = 0 s-1
   in ecm